tributyltin
Carassius auratus, Comparative Toxicogenomics Database, MeSH C011559

Tributyltin results in decreased expression of mRNA:
- ESR2, IGF1 (PMID 16318860)
